Calvin cycle in Pisum sativum (Garden pea) (Lathyrus oleraceus)

Class: Carbohydrate biosynthesis

Member: Fructose-1,6-bisphosphatase, chloroplastic, gene FBP, UniProt P46275, EC 3.1.3.11
  beta-D-fructose 1,6-bisphosphate + H2O = beta-D-fructose 6-phosphate + phosphate [RHEA:11064]
  Cofactors: Mg(2+)
  Location: Plastid, chloroplast stroma
Member: Glyceraldehyde-3-phosphate dehydrogenase A, chloroplastic, gene GAPA, UniProt P12858, EC 1.2.1.13
  D-glyceraldehyde 3-phosphate + phosphate + NADP(+) = (2R)-3-phospho-glyceroyl phosphate + NADPH + H(+) [RHEA:10296]
  Location: Plastid, chloroplast
Member: Glyceraldehyde-3-phosphate dehydrogenase B, chloroplastic, gene GAPB, UniProt P12859, EC 1.2.1.13
  D-glyceraldehyde 3-phosphate + phosphate + NADP(+) = (2R)-3-phospho-glyceroyl phosphate + NADPH + H(+) [RHEA:10296]
  Location: Plastid, chloroplast
